Reaction: diphosphate (MNXM11) + AMP (MNXM728294) + CITRATE-LYASE (MNXM730566) = acetate (MNXM26) + ATP (MNXM3) + DEACETYL-CITRATE-LYASE (MNXM507581)
Not balanced or not checked.
Compounds:
- diphosphate (MNXM11; chebi:33019), HO7P2, charge -3, SMILES [H]OP(=O)([O-])OP(=O)([O-])[O-]
- AMP (MNXM728294; chebi:456215), C10H12N5O7P, charge -2, SMILES NC1=NC=NC2=C1N=CN2[C@@H]1O[C@H](COP(=O)([O-])[O-])[C@@H](O)[C@H]1O
- CITRATE-LYASE (MNXM730566; seedM:cpd22526), C31H47N8O22P3S*2, charge -2, SMILES [*][NH2+][C@@H](COP(=O)([O-])OC[C@H]1O[C@H](O[C@@H]2[C@H](O)[C@@H](COP(=O)([O-])OP(=O)([O-])OCC(C)(C)[C@@H](O)C(=O)NCCC(=O)NCCSC(C)=O)O[C@H]2N2C=NC3=C(N)N=CN=C32)[C@H](O)[C@@H]1O)C([*])=O
- acetate (MNXM26; chebi:30089), C2H3O2, charge -1, SMILES CC(=O)[O-]
- ATP (MNXM3; chebi:30616), C10H12N5O13P3, charge -4, SMILES NC1=NC=NC2=C1N=CN2[C@@H]1O[C@H](COP(=O)([O-])OP(=O)([O-])OP(=O)([O-])[O-])[C@@H](O)[C@H]1O
- DEACETYL-CITRATE-LYASE (MNXM507581; seedM:cpd26841)

The same reaction in each source database:
- ModelSEED: ATP + Acetate + DEACETYL-CITRATE-LYASE = PPi + AMP + CITRATE-LYASE

Names: acetate:citrate-(pro-3S)-lyase(thiol-form) ligase (AMP-forming); CITC-RXN.c; [citrate (pro-3S)-lyase] ligase; acetate: SH-[acyl-carrier-protein] enzyme ligase (AMP); acetate:HS-citrate lyase ligase; acetate:[citrate-(pro-3S)-lyase](thiol-form) ligase (AMP-forming); citrate lyase ligase; citrate lyase synthetase
EC numbers: 6.2.1.22 ([citrate (pro-3S)-lyase] ligase)
Source identifiers: ModelSEED rxn19313
MetaNetX MNXR175370
